Pathway figure: Diagram of the signaling pathway of T4 and T3 from the blood stream to the cells of the brain for enzymatic processing
Paper: Contributions of HIV infection in the hypothalamus and substance abuse/use to HPT dysregulation. Dianne Langford, et al. Psychoneuroendocrinology. ;36(5):710-719. PMC3090485, F1
Text mining of the figure suggests these Mus musculus genes: Trh, T2, Ng

Caption: Diagram of the signaling pathway of T4 and T3 from the blood stream to the cells of the brain for enzymatic processing. A) Simplified HPT feedback loop. In disease, disruptions in HPT signaling may occur at one or more of the three components (hypothalamus, pituitary or thyroid gland) of the feedback loop. Likewise the disruptions may occur in interpretation of incoming stimuli, or in output response from stimuli. B) 1) T3 and T4 are produced by the thyroid gland and transported via the circulatory system to the hypothalamus. 2) T4 and T3 enter tanycytes (specialized astrocytes) and T4 is processed to T3 by D2. 3) T3 is transported to neurons where it is processed by D3 to its inactive forms, T2 or rT3. 4) Remaining T3 may bind to TR and translocate to the nucleus. 5) In the nucleus, the T3/TR complex can bind to the promoter element of the neurogranin gene to active its transcription. HPT, hypothalamic-pituitary-thyroid; T4, thyroxine; T3, tri-iodothyronine; D2, deiodinase-2; D3, deiodinase-3; rT3, reversed T3; T2, 3,5-Diiodo-L-thyronine; TR, nuclear thyroid hormone receptor; NG, neurogranin.
